A compound

Properties
* Formula: C15H10O3
* Exact mass: 238.063
* Mol weight: 238.2381

Reactions
* Isoflavone + [Reduced NADPH---hemoprotein reductase] + Oxygen <=> this compound + [Oxidized NADPH---hemoprotein reductase] + H2O (R07371, EC 1.14.14.90)

This compound is 2'-Hydroxyisoflavone.
KEGG compound C02921

Comment
* Generic compound in reaction hierarchy

Cross-references
* PubChem: 5844
* ChEBI: 28206
* NIKKAJI: J2.743.767B
